Relations of Homo sapiens VDAC2 in HumanCyc, through Pathway Commons
Pathway Commons derived these pairs by rule from the database's reactions. Any PMIDs belong to those reactions, and may not test the pair.

VDAC2 catalyses a step that follows the step catalysed by AGXT [PMID 6783036]; AGXT2 [PMID 20018850]; CTH [PMID 19261609, 23600844]; GPT [PMID 1931970]; GPT2 [PMID 11863375]; HOGA1 [PMID 21998747]; KYAT1 [PMID 7883047]; KYAT3; LDHD [PMID 11955284, 12127981]; ME1; ME2; ME3; MPST [PMID 16107337]; NPL; PKLR [PMID 3126495]; PKM [PMID 1854723]; SDS [PMID 18342636]; SLC16A1; SLC16A7 [PMID 9786900]; SLC16A8.
VDAC2 catalyses a step that precedes the step catalysed by ADCY1; ADCY10; ADCY2; ADCY3; ADCY4; ADCY5; ADCY6; ADCY7; ADCY8; ADCY9; CGAS [PMID 30007416]; CPT1A; CPT1B [PMID 9344464]; CPT1C; CPT2 [PMID 1528846]; CRAT [PMID 12526798]; CROT [PMID 10486279]; ENTPD1 [PMID 8529670, 8955160]; ENTPD3; ENTPD8; MPC1 [PMID 22628554, 22628558, 24280073]; MPC2 [PMID 22628554, 22628558, 24280073]; NADK [PMID 11594753]; NME1 [PMID 9924799]; NME2 [PMID 9924799].
VDAC2 catalyses a step that precedes the step catalysed by NME2P1; NME3; NME4 [PMID 9098850]; NME5; NME6; NME7; OAS1 [PMID 3753689]; OAS2 [PMID 3350819]; OAS3 [PMID 3350819, 9880533].
VDAC2 controls transport of the chemical (R)-carnitine; ATP(4-); O-acyl-L-carnitine; pyruvate.